# T-box(Met) regulon

Organism: Staphylococcus saprophyticus subsp. saprophyticus ATCC 15305
Source: RegPrecise 3
Regulator type: RNA regulatory element
Size: 5 genes in 1 operons
Method: comparative genomics reconstruction; positions are relative to the first gene's start codon

Regulated operons:
Operon metI-metC-metF-metE-mdh
  Element: GAAACACAGTAACAA... at -431 (score 72.6)
  metI (SSP2413): Cystathionine gamma-synthase (EC 2.5.1.48)
  metC (SSP2414): Cystathionine beta-lyase (EC 4.4.1.8)
  metF (SSP2415): 5,10-methylenetetrahydrofolate reductase (EC 1.5.1.20) / Homolog of homocysteine-binding domain
  metE (SSP2416): 5-methyltetrahydropteroyltriglutamate--homocysteine methyltransferase (EC 2.1.1.14)
  mdh (SSP2417): Metal-dependent hydrolase/cyclase

Biological process: Amino acid metabolism
Effector: Met-tRNA
Regulator family: RF00230
Regulog: T-box(Met) - Staphylococcaceae
